Regulon: RbsR regulon
Species: Enterobacter sp. 638
Database: RegPrecise 3
Biological process: Ribose utilization
Effector: Ribose
Regulator family: LacI
Regulator locus tag: Ent638_4111
Regulog: RbsR - Enterobacteriales
Regulator type: Transcription factor
Regulation mode: repressor
Size: 6 genes in 1 operons
Method: comparative genomics reconstruction; positions are relative to the first gene's start codon

Regulated operons:
Operon rbsD-rbsA-rbsC-rbsB-rbsK-rbsR
  Site: TCAGCGAAACGTTTCGCTAG at -32 (score 7.1)
  rbsD (Ent638_4116): D-ribose pyranase (D-ribose mutarotase) (EC 5.5.1.n1)
  rbsA (Ent638_4115): Ribose ABC transport system, ATP-binding protein RbsA (TC 3.A.1.2.1)
  rbsC (Ent638_4114): Ribose ABC transport system, permease protein RbsC (TC 3.A.1.2.1)
  rbsB (Ent638_4113): Ribose ABC transport system, periplasmic ribose-binding protein RbsB (TC 3.A.1.2.1)
  rbsK (Ent638_4112): Ribokinase (EC 2.7.1.15)
  rbsR (Ent638_4111): Transcriptional repressor of ribose utilization, LacI family
